A lipid-related gene of Arabidopsis thaliana (LIPID MAPS Proteome Database).

EC Number: 3.1.3.-
Similarity: Belongs to the PA-phosphatase related phosphoesterase family. {ECO:0000305}.
Subcellular Location: Membrane {ECO:0000305}; Multi-pass membrane protein {ECO:0000305}.
BioCyc pathways: triacylglycerol biosynthesis
GO function: hydrolase activity (IEA)
GO component: integral component of membrane (IEA)
Domains: Phosphatidic acid phosphatase type 2/haloperoxidase

The entry described above is AT4G22550, phosphatidic acid phosphatase (PAP2) family protein (Arabidopsis thaliana).